EC 2.7.2.4: aspartate kinase (BRENDA) (part 5 of 6)
Reaction: ATP + L-aspartate = ADP + 4-phospho-L-aspartate

Protein in Daucus carota: carrot [Relton 1988]
Substrates and products in Daucus carota: ATP + L-aspartate -> ADP + 4-phospho-L-aspartate [Relton 1988]
Metals and ions in Daucus carota: does not require monovalent cations for optimum activity [Relton 1988]
Activators (+) in Daucus carota: beta-Alanine (10% activation at 0.33 M) [Relton 1988]
Inhibitors (-) in Daucus carota: HgSO4 (15% inhibition) [Relton 1988]; iodosalicylate (20% inhibition) [Relton 1988]; L-lysine [Relton 1988]; N-ethylmaleimide (17% inhibition) [Relton 1988]; p-chloromercuribenzoate [Relton 1988]; Rose bengal [Relton 1988]; S-adenosyl-L-methionine (potentiates inhibition by lysine) [Relton 1988]
KM in Daucus carota: 0.6 mM for ATP (pH 7.5, 30°C) [Relton 1988]; 2.35 mM for L-aspartate (pH 7.5, 30°C) [Relton 1988]
Source tissue in Daucus carota: cell suspension culture [Relton 1988]
Molecular weight in Daucus carota: 100000 Da (sucrose density gradient centrifugation, peak 1) [Relton 1988]; 150000 Da (sucrose density gradient centrifugation, peak 2) [Relton 1988]; 230000 Da (sucrose density gradient centrifugation, peak 3) [Relton 1988]; 246000 Da (gel filtration, Superose 6) [Relton 1988]; 253000 Da (gel filtration, non-denaturing electrophoresis, 4-20% polyacrylamide gradient gels) [Relton 1988]; 258000 Da (gel filtration, Superose 12) [Relton 1988]
pH optimum in Daucus carota: 7.5 [Relton 1988]
pI in Daucus carota: 4.43 (in presence of 0.1 mM L-lysine, determined by chromatofocusing) [Relton 1988]; 5.16 (in absence of L-lysine, determined by chromatofocusing) [Relton 1988]
Stability in Daucus carota: stable up to. In the DEAE-Sephacel stage of purification, L-lysine and L-proline protect from heat inactivation [Relton 1988]
Storage in Daucus carota: -20°C, can be stored without any noticeable loss in activity [Relton 1988]; use of bicine buffer and addition of sorbitol, bovine serum albumin or poly(ethyleneglycol) 6000 allows storage of the partially purified enzyme as a freeze-dried powder with relatively small loss of activity upon rehydration [Relton 1988]

Protein in Pseudomonas stutzeri: studied in [Stoeveken 2011]
Substrates and products in Pseudomonas stutzeri: ATP + L-aspartate -> ADP + 4-phospho-L-aspartate [Stoeveken 2011]
Inhibitors (-) in Pseudomonas stutzeri: L-lysine (L-lysine inhibits Ask_LysC only in a mixture with L-threonine) [Stoeveken 2011]; L-threonine [Stoeveken 2011]
IC50 in Pseudomonas stutzeri: 0.4 mM for L-threonine (pH 8.0, 30°C, mixture with L-lysine) [Stoeveken 2011]; 0.7 mM for L-threonine (pH 8.0, 30°C, + 650 mM NaCl) [Stoeveken 2011]; 2.9 mM for L-threonine (pH 8.0, 30°C) [Stoeveken 2011]; 3.6 mM for L-threonine (pH 8.0, 30°C) [Stoeveken 2011]; 3.9 mM for L-threonine (pH 8.0, 30°C, + 650 mM KCl) [Stoeveken 2011]; 13.5 mM for L-threonine (pH 8.0, 30°C, + 650 mM KCl) [Stoeveken 2011]; 18.7 mM for L-threonine (pH 8.0, 30°C, + 650 mM NaCl) [Stoeveken 2011]
KM in Pseudomonas stutzeri: 1.3 mM for ATP (pH 8.0, 30°C) [Stoeveken 2011]; 3.8 mM for ATP (pH 8.0, 30°C) [Stoeveken 2011]; 21.6 mM for L-aspartate (pH 8.0, 30°C) [Stoeveken 2011]; 29.7 mM for L-aspartate (pH 8.0, 30°C) [Stoeveken 2011]
Molecular weight in Pseudomonas stutzeri: 18000 Da (SDS-PAGE, recombinant protein, beta-subunit (amino acids 248-255)) [Stoeveken 2011]; 44000 Da (SDS-PAGE, recombinant protein) [Stoeveken 2011]; 44300 Da (calculated from cDNA) [Stoeveken 2011]; 50000 Da (SDS-PAGE, recombinant protein) [Stoeveken 2011]; 52400 Da (calculated from cDNA) [Stoeveken 2011]
pH optimum in Pseudomonas stutzeri: 8 (assay at) [Stoeveken 2011]
Temperature optimum in Pseudomonas stutzeri: 30 °C (assay at) [Stoeveken 2011]
Cloning in Pseudomonas stutzeri: recombinantly expressed in Escherichia coli [Stoeveken 2011]
Names used in Pseudomonas stutzeri: Ask_Ect [Stoeveken 2011]; Ask_LysC [Stoeveken 2011]; aspartokinase [Stoeveken 2011]

Protein in Geobacillus stearothermophilus: studied in [Kuramitsu 1971, Truffa-Bachi 1973]
Natural substrates and products in Geobacillus stearothermophilus: ATP + L-aspartate <=> ADP + 4-phospho-L-aspartate [Kuramitsu 1971, Truffa-Bachi 1973]
Metals and ions in Geobacillus stearothermophilus: K+ (significantly stimulates dap-aspartokinase) [Kuramitsu 1971]; K+ [Truffa-Bachi 1973]
Activators (+) in Geobacillus stearothermophilus: NH4+ (significantly stimulates dap-aspartokinase) [Kuramitsu 1971]; NH4+ [Truffa-Bachi 1973]
Inhibitors (-) in Geobacillus stearothermophilus: DL-meso-diaminopimelic acid [Kuramitsu 1971, Truffa-Bachi 1973]; L-lysine [Truffa-Bachi 1973]; L-threonine [Truffa-Bachi 1973]
KM in Geobacillus stearothermophilus: 2.6 mM for L-aspartate (pH 8.0, 55°C, in presence of inhibitor) [Kuramitsu 1971]; 5 mM for L-aspartate (pH 8.0, 55°C) [Kuramitsu 1971]
Specific activity in Geobacillus stearothermophilus: 0.046 µmol/min/mg [Kuramitsu 1971]
Molecular weight in Geobacillus stearothermophilus: 110000 Da [Kuramitsu 1971]; 110000 Da (gel filtration) [Truffa-Bachi 1973]
pH optimum in Geobacillus stearothermophilus: 6.2-7.1 (meso-diaminopimelate sensitive isoenzyme) [Kuramitsu 1971]; 8 [Truffa-Bachi 1973]
Temperature optimum in Geobacillus stearothermophilus: 55 °C [Kuramitsu 1971, Truffa-Bachi 1973]
Thermal stability in Geobacillus stearothermophilus: 60 °C (very rapid loss of catalytic activity above) [Kuramitsu 1971]
Stability in Geobacillus stearothermophilus: feedback inhibitor can partially protect from heat inactivation up to 70°C [Kuramitsu 1971]
Storage in Geobacillus stearothermophilus: -20°C, storage of the enzyme in the frozen state followed by subsequent thawing leads to a rapid decline in activity [Kuramitsu 1971]; 4°C, enzyme activity can be maintained for several months [Kuramitsu 1971]
Purification in Geobacillus stearothermophilus: partially [Kuramitsu 1971, Truffa-Bachi 1973]
Names used in Geobacillus stearothermophilus: dap-aspartokinase (mesodiaminopimelate-sensitive isoenzyme) [Kuramitsu 1971]; LT-aspartokinase (lysine-threonine-sensitive isoenzyme) [Kuramitsu 1971]

Protein in Spinacia oleracea: studied in [Kochhar 1986, Kochhar 1998]
Natural substrates and products in Spinacia oleracea: ATP + L-aspartate <=> ADP + 4-phospho-L-aspartate [Kochhar 1986]
Metals and ions in Spinacia oleracea: Ca2+ (isoenzyme I is insensitive to Ca2+ and calmodulin, isoenzyme II is activated by calmodulin, the effect is further increased by Ca2+) [Kochhar 1986]; Ca2+ (activated by) [Kochhar 1998]
Activators (+) in Spinacia oleracea: Calmodulin (isoenzyme II) [Kochhar 1986]; Calmodulin [Kochhar 1998]
Inhibitors (-) in Spinacia oleracea: EGTA (isoenzyme II) [Kochhar 1986]; L-lysine (isoenzyme I) [Kochhar 1986]; L-threonine (isoenzyme II) [Kochhar 1986]; EGTA [Kochhar 1998]; L-lysine [Kochhar 1998]; L-threonine [Kochhar 1998]
KM in Spinacia oleracea: 1 mM for ATP (pH 7.5, isoenzyme I) [Kochhar 1986]; 1.67 mM for ATP (pH 7.5, isoenzyme II) [Kochhar 1986]; 2 mM for L-aspartate (pH 7.5, isoenzyme I and II) [Kochhar 1986]
Specific activity in Spinacia oleracea: 1711.0 nmol per ml/min [Kochhar 1998]
Source tissue in Spinacia oleracea: leaf [Kochhar 1986, Kochhar 1998]
Subunits in Spinacia oleracea: heterodimer (1 * 17000 + 1 * 53000, urea treatment, SDS-PAGE) [Kochhar 1998]
Molecular weight in Spinacia oleracea: 200000 Da (isoenzyme II, gel filtration) [Kochhar 1986]; 330000 Da (isoenzyme I, gel filtration) [Kochhar 1986]; 17000 Da (1 * 17000 + 1 * 53000, urea treatment, SDS-PAGE) [Kochhar 1998]; 53000 Da (1 * 17000 + 1 * 53000, urea treatment, SDS-PAGE) [Kochhar 1998]; 280000 Da (gel filtration) [Kochhar 1998]
Names used in Spinacia oleracea: aspartokinase-homoserine dehydrogenase [Kochhar 1998]

Protein in Pseudomonas fluorescens: wild-type strain P-14 [Dungan 1973]; studied in [Truffa-Bachi 1973]
Natural substrates and products in Pseudomonas fluorescens: ATP + L-aspartate <=> ADP + 4-phospho-L-aspartate (first step common to the biosynthesis of L-lysine, L-threonine, isoleucine and methionine) [Dungan 1973]; ATP + L-aspartate <=> ADP + 4-phospho-L-aspartate [Truffa-Bachi 1973]
Substrates and products in Pseudomonas fluorescens: ATP + L-aspartate <=> ADP + 4-phospho-L-aspartate [Dungan 1973]; absolute requirement for ATP, no other nucleoside phosphates serve as phosphate donor, analogs of aspartate such as L-glutamate, DL-alpha-methyl aspartate, N-acetyl aspartate and D-aspartate are inactive as acceptors [Dungan 1973]
Metals and ions in Pseudomonas fluorescens: K+ (addition of 200 mM increases the reaction rate by about 40%) [Dungan 1973]; Mn2+ [Dungan 1973, Truffa-Bachi 1973]; Li+ and Na+ ions have no effect, Zn2+, Ca2+ and Co2+ cannot replace Mg2+ or Mn2+ [Dungan 1973]; K+ [Truffa-Bachi 1973]
Activators (+) in Pseudomonas fluorescens: L-lysine (slightly stimulatory) [Dungan 1973]; L-methionine (slightly stimulatory) [Dungan 1973]; L-threonine (slight activation at low concentration) [Dungan 1973]
Inhibitors (-) in Pseudomonas fluorescens: L-lysine (concerted feedback inhibition with L-threonine) [Dungan 1973, Truffa-Bachi 1973]; L-threonine (above 10 mM) [Dungan 1973]; L-Threonine methyl ester (in combination with either L-lysine or L-methionine) [Dungan 1973]; methionine (concerted feedback inhibition with L-threonine) [Dungan 1973]; L-threonine [Truffa-Bachi 1973]
Specific activity in Pseudomonas fluorescens: 11.16 µmol/min/mg [Dungan 1973]
Subunits in Pseudomonas fluorescens: trimer (3 * 43000, SDS-PAGE) [Dungan 1973]
Molecular weight in Pseudomonas fluorescens: 43000 Da (3 * 43000, SDS-PAGE) [Dungan 1973]; 133000 Da (sedimentation velocity centrifugation) [Dungan 1973]; 137000 Da (gel filtration) [Dungan 1973]

Protein in Pseudomonas aeruginosa: studied in [Truffa-Bachi 1973]; lysC (O69077) [Li 2018]
Natural substrates and products in Pseudomonas aeruginosa: ATP + L-aspartate -> ADP + 4-phospho-L-aspartate [Li 2018]
Metals and ions in Pseudomonas aeruginosa: Mg2+ (10 mM used in assay conditions) [Li 2018]
Inhibitors (-) in Pseudomonas aeruginosa: L-lysine [Truffa-Bachi 1973]; L-threonine [Truffa-Bachi 1973]; lysine [Li 2018]; threonine [Li 2018]
Variants in Pseudomonas aeruginosa: D182/R184A (the mutations decrease the enzyme activities to about 65%) [Li 2018]; G152L (the mutant shows about 35% activity compared to the wild type enzyme) [Li 2018]; H399A (the mutant shows wild type activity) [Li 2018]; N371A/I372A (the mutations do not affect the ATP binding with threonine) [Li 2018]; R150A (the mutant shows about 30% activity compared to the wild type enzyme) [Li 2018]; S12C/S231C (the mutant shows wild type activity) [Li 2018]; S378A/E202A (the mutant shows slightly increased activity (about 108%) compared to the wild type enzyme) [Li 2018]; S378A/E202A (the mutations do not affect the ATP binding with threonine) [Li 2018]; V357/M351A (the mutant shows reduced activity compared to the wild type enzyme) [Li 2018]
Subunits in Pseudomonas aeruginosa: heterotetramer (x-ray crystallography) [Li 2018]
Crystal structure in Pseudomonas aeruginosa: hanging drop vapor diffusion method, using 0.4 M ammonium sulfate, 0.1 M sodium citrate tribasic dihydrate (pH 5.6) and 0.9 M lithium sulfate monohydrate [Li 2018]
Cloning in Pseudomonas aeruginosa: expressed in Escherichia coli BL21(DE3) cells [Li 2018]
Purification in Pseudomonas aeruginosa: Ni-NTA resin column chromatography and Superdex 200 gel filtration [Li 2018]
Names used in Pseudomonas aeruginosa: aspartokinase [Li 2018]; lysC [Li 2018]

Protein in Triticum aestivum: wheat [Wong 1973a]
Natural substrates and products in Triticum aestivum: ATP + L-aspartate <=> ADP + 4-phospho-L-aspartate [Wong 1973a]
Substrates and products in Triticum aestivum: GTP + L-aspartate <=> GDP + 4-phospho-L-aspartate [Wong 1973a]; no reaction observed with ITP, CTP or UTP [Wong 1973a]
Metals and ions in Triticum aestivum: Mg2+ [Wong 1973a]; Mn2+ [Wong 1973a]; Ca2+ shows a trace of activity, Zn2+ is inactive [Wong 1973a]
Inhibitors (-) in Triticum aestivum: DL-2,6-Diaminoheptanoate [Wong 1973a]; DL-meso-diaminopimelic acid [Wong 1973a]; L-lysine [Wong 1973a]; L-threonine (concerted inhibition together with L-lysine) [Wong 1973a]; no inhibition with L-homoserine, L-methionine and L-isoleucine [Wong 1973a]; N-epsilon-formyl-L-lysine [Wong 1973a]
KM in Triticum aestivum: Km for MgCl2 3.3 mM [Wong 1973a]; 1.2 mM for ATP (pH 7.8, 27°C) [Wong 1973a]; 1.3 mM for ATP (pH 7.8, 27°C) [Wong 1973a]; 16.7 mM for L-aspartate (pH 7.8, 27°C) [Wong 1973a]
Source tissue in Triticum aestivum: germ [Wong 1973a]
Thermal stability in Triticum aestivum: 45 °C (loses 70% of its original activity after heating for 15 min) [Wong 1973a]
Stability in Triticum aestivum: L-lysine and L-threonine partially prevents from heat inactivation [Wong 1973a]
Storage in Triticum aestivum: -15°C, dissolved in 0.05 M TES buffer containing 30% glycerol, pH 8.0, activity remains unchanged after 2.5 months [Wong 1973a]; 4°C, dissolved in 0.05 M TES buffer containing 30% glycerol, pH 8.0, activity remains unchanged after 6 days [Wong 1973a]
Purification in Triticum aestivum: partially [Wong 1973a]

Protein in Streptococcus mutans: studied in [McCarron 1978]
Substrates and products in Streptococcus mutans: ATP + L-aspartate -> ADP + 4-phospho-L-aspartate [McCarron 1978]; strict requirement for ATP as a phosphorylating agent, CTP and GTP are not active [McCarron 1978]
Activators (+) in Streptococcus mutans: L-methionine (displays slight activation) [McCarron 1978]
Inhibitors (-) in Streptococcus mutans: L-lysine (concerted feedback inhibition with L-threonine; L-threonine methyl ester and L-threonine amide are able to substitute for L-threonine in feedback inhibition, but the requirement for L-lysine is strict) [McCarron 1978]
Ki in Streptococcus mutans: 10 mM for L-lysine (pH 8.1, 29°C, noncompetitive inhibition with respect to aspartate, mixed with respect to ATP) [McCarron 1978]
KM in Streptococcus mutans: 2.2 mM for ATP (pH 8.1, 29°C) [McCarron 1978]; 5.5 mM for L-aspartate (pH 8.1, 29°C) [McCarron 1978]
Specific activity in Streptococcus mutans: 13.92 µmol/min/mg [McCarron 1978]
Subunits in Streptococcus mutans: hexamer (6 * 40000, SDS-PAGE) [McCarron 1978]
Molecular weight in Streptococcus mutans: 40000 Da (6 * 40000, SDS-PAGE) [McCarron 1978]; 242000 Da (gel filtration) [McCarron 1978]
pH optimum in Streptococcus mutans: 6.5-8.5 [McCarron 1978]
Temperature optimum in Streptococcus mutans: 30 °C [McCarron 1978]
pH stability in Streptococcus mutans: 6-9 (in pH regions below 6.0 and above 9.0 the enzyme activity rapidly decreases) [McCarron 1978]
Thermal stability in Streptococcus mutans: 10-35 °C (stable in this range) [McCarron 1978]; 50 °C (about 50% of the enzyme is inactivated after 20 min) [McCarron 1978]
Stability in Streptococcus mutans: feedback inhibitor pair protects the enzyme against heat denaturation [McCarron 1978]
Storage in Streptococcus mutans: -20°C, appears to be stable over a period of several months' storage [McCarron 1978]; 4°C, during 24 h of storage the loss of enzyme activity is substantial [McCarron 1978]

Protein in Lactiplantibacillus plantarum: studied in [Cahyanto 2006]
Substrates and products in Lactiplantibacillus plantarum: ATP + L-aspartate -> ADP + 4-phospho-L-aspartate [Cahyanto 2006]
Metals and ions in Lactiplantibacillus plantarum: Mg2+ [Cahyanto 2006]
Inhibitors (-) in Lactiplantibacillus plantarum: L-isoleucine [Cahyanto 2006]; L-lysine (inhibits the activity of ThrA2 by 87% at 1 mM and by 96% at 10 mM, no concerted inhibition by L-lysine plus L-threonine) [Cahyanto 2006]; L-methionine [Cahyanto 2006]; L-threonine (represses, reduces growth rate, no concerted inhibition by L-lysine plus L-threonine) [Cahyanto 2006]
Specific activity in Lactiplantibacillus plantarum: 0.00036 µmol/min/mg (thrA1) [Cahyanto 2006]; 0.00096 µmol/min/mg (thrA2, in the presence of L-lysine) [Cahyanto 2006]; 0.162 µmol/min/mg (thrA2) [Cahyanto 2006]; 0.196 µmol/min/mg (thrA2, in the presence of L-threonine) [Cahyanto 2006]; 0.289 µmol/min/mg (thrA2, in the presence of L-isoleucine) [Cahyanto 2006]; 0.29 µmol/min/mg (thrA2, in the presence of L-methionine) [Cahyanto 2006]
Cloning in Lactiplantibacillus plantarum: into vector pCR2.1-TOPO, subcloned to pUC18 for heterologous expression of thrA1 or thrA2 in Escherichia coli Gif 102 [Cahyanto 2006]
Names used in Lactiplantibacillus plantarum: AK [Cahyanto 2006]; aspartokinase [Cahyanto 2006]; thrA1 [Cahyanto 2006]; thrA2 [Cahyanto 2006]

Protein in Clostridium acetobutylicum: CA_C0278 (Q97MC0) [Manjasetty 2014]
Natural substrates and products in Clostridium acetobutylicum: ATP + L-aspartate -> ADP + 4-phospho-L-aspartate [Manjasetty 2014]
Substrates and products in Clostridium acetobutylicum: ATP + L-aspartate -> ADP + 4-phospho-L-aspartate (transfer of the gamma-phosphate group of ATP to aspartate, substrate binding site structures, overview) [Manjasetty 2014]
Cofactors in Clostridium acetobutylicum: ATP (nucleotide binding structure, overview) [Manjasetty 2014]
Metals and ions in Clostridium acetobutylicum: Mg2+ (required) [Manjasetty 2014]
Inhibitors (-) in Clostridium acetobutylicum: L-lysine (threonine and lysine exhibit concerted feedback inhibition of asparatate kinase. Large conformational changes in the catalytic domain are associated with the lysine binding at the regulatory domains, L-lysine binding site structure, overview) [Manjasetty 2014]; L-threonine (threonine and lysine exhibit concerted feedback inhibition of asparatate kinase) [Manjasetty 2014]
Function in Clostridium acetobutylicum: evolution (the enzyme is composed of two domains: an N-terminal catalytic domain (kinase) domain and a C-terminal regulatory domain further comprised of two small domains belonging to the ACT domain family. The enzyme CaAK monomer from Clostridium acetobutylicum belongs to the class I type aspartate kinases which consists of one catalytic domain and two ACT domains) [Manjasetty 2014]; metabolism (the enzyme catalyzes the first step in the aspartate-derived amino acid pathway. Synthesis of 4-phospho-L-aspartate from L-aspartate is an intermediate step at an important branch point where one path leads to the synthesis of lysine and the other to threonine, methionine and isoleucine. The aspartate kinase enzymes exhibit complex allosteric regulation) [Manjasetty 2014]; structure-function analysis, overview [Manjasetty 2014]; physiological function (the enzyme is tightly regulated through feedback control and responsible for the synthesis of 4-phospho-L-aspartate from L-aspartate. The aspartate kinase enzymes exhibit complex allosteric regulation) [Manjasetty 2014]
Subunits in Clostridium acetobutylicum: the enzyme is composed of two domains: an N-terminal catalytic domain (kinase) domain and a C-terminal regulatory domain further comprised of two small domains belonging to the ACT domain family. Bending regions are in the vicinity of ATP binding site involved in domain movements between the catalytic and regulatory domains. Tetramer formation, overview [Manjasetty 2014]; tetramer (4 * 48030, dimer of dimers, sequence calculation and structure comparisons, three tetramers of CaAK comprise six homodimers which exhibits essentially identical overall dimeric architecture, T-state homodimeric architecture of CaAK, overview) [Manjasetty 2014]
Molecular weight in Clostridium acetobutylicum: 48030 Da [Manjasetty 2014]
Crystal structure in Clostridium acetobutylicum: purified reombinant C-terminally His6-tagged enzyme, wild-type and SeMet-labelled proteins, hanging drop vapour diffusion method, mixing of 00013 ml rotein solution with 0.0013 m of reservoir solution containing 13% PEG 3350, and 100mM Tris HCl, pH 6.5, and equilibration against 0.5 ml of reservoir solution, microseeding, X-ray diffraction structure determination and analysis at 3.0 A resolution, modelling [Manjasetty 2014]
Cloning in Clostridium acetobutylicum: recombinant expression of C-terminally His6-tagged enzyme in Escherichia coli TOP10 cells [Manjasetty 2014]
Purification in Clostridium acetobutylicum: recombinant C-terminally His6-tagged enzyme from Escherichia coli TOP10 cells by nickel affinity chromatography and gel filtration [Manjasetty 2014]

Protein in Sorghum bicolor: Massa 03 [Ferreira 2006]
Substrates and products in Sorghum bicolor: ATP + L-aspartate -> ADP + 4-phospho-L-aspartate [Ferreira 2006]
Metals and ions in Sorghum bicolor: Mg2+ [Ferreira 2006]
Inhibitors (-) in Sorghum bicolor: L-lysine (partially inhibits the first isoenzyme) [Ferreira 2006]; L-methionine (inhibits the first isoenzyme at 5 mM) [Ferreira 2006]; L-threonine (some inhibition of the first isoenzyme, together with L-lysine total inhibition) [Ferreira 2006]; KCl, calcium, EGTA, calmodulin, compound 48/80 and L-valine have no effect on AK activity of the first isoenzyme [Ferreira 2006]; S-2-aminoethyl-L-cysteine (less effective on the first isoenzyme than L-lysine alone) [Ferreira 2006]; S-adenosyl-L-methionine (only able to inhibit AK activity of the the first isoenzyme synergistically, when present with either L-lysine or L-threonine) [Ferreira 2006]
Source tissue in Sorghum bicolor: seed [Ferreira 2006]
Molecular weight in Sorghum bicolor: 79000 Da (second AK isoenzyme, gel filtration) [Ferreira 2006]; 167000 Da (first AK isoenzyme, gel filtration) [Ferreira 2006]
Purification in Sorghum bicolor: partially purified, 29.9fold, by gel filtration [Ferreira 2006]
Names used in Sorghum bicolor: AK [Ferreira 2006]

Protein in Synechocystis sp.: lysC (P74569) [Robin 2010]
Substrates and products in Synechocystis sp.: ATP + L-aspartate -> ADP + 4-phospho-L-aspartate [Robin 2010]
Inhibitors (-) in Synechocystis sp.: L-lysine (enzyme is inhibited synergistically by L-threonine and L-lysine with the binding of threonine first. In the absence of L-lysine, the enzyme displays partial inhibition by L-threonine (50% residual activity at saturation with L-threonine) with a K0.5 value of 0.7 mM) [Robin 2010]; L-threonine (enzyme is inhibited synergistically by L-threonine and L-lysine with the binding of threonine first. In the absence of L-threonine, the enzyme is inhibited by Lys in a cooperative manner, but the inhibition requires very high concentrations of L-lysine) [Robin 2010]
Subunits in Synechocystis sp.: homodimer (crystal structure, dimerization involves only the catalytic domain) [Robin 2010]
Molecular weight in Synechocystis sp.: 140000 Da (gel filtration, homodimer) [Robin 2010]
pH optimum in Synechocystis sp.: 8 (assay at) [Robin 2010]
Temperature optimum in Synechocystis sp.: 30 °C (assay at) [Robin 2010]
Crystal structure in Synechocystis sp.: refined at 2.55 A resolution in complex with L-lysine and L-threonine [Robin 2010]
Cloning in Synechocystis sp.: expressed in Escherichia coli [Robin 2010]
Names used in Synechocystis sp.: AKbeta [Robin 2010]; AKsyn [Robin 2010]; aspartate kinase beta [Robin 2010]

Protein in Hordeum vulgare: barley [Shewry 1977]; barley; L. cv. Jagriti [Rao 1999]
Natural substrates and products in Hordeum vulgare: ATP + L-aspartate <=> ADP + 4-phospho-L-aspartate [Shewry 1977]; ATP + L-aspartate <=> ADP + 4-phospho-L-aspartate (first and key enzyme of the aspartate pathway leading to the biosynthesis of essential amino acids L-lysine and L-threonine) [Rao 1999]
Substrates and products in Hordeum vulgare: ATP + L-aspartate <=> ADP + 4-phospho-L-aspartate [Rao 1999]; activity is regulated by light [Rao 1999]
Metals and ions in Hordeum vulgare: Ca2+ (takes part in the signal transduction pathway for the light response) [Rao 1999]
Inhibitors (-) in Hordeum vulgare: L-lysine (inhibited 50% by 0.7 mM, almost completely by 5.0 mM) [Shewry 1977]; L-methionine does not affect the enzyme by itself but at low concentrations increases the inhibition by L-lysine [Shewry 1977]; L-lysine [Rao 1999]
Localisation in Hordeum vulgare: chloroplast [Rao 1999]
Source tissue in Hordeum vulgare: seedling [Shewry 1977, Rao 1999]

Protein in Oryza sativa: rice, IAC-165 upland variety [Lugli 2000]
Natural substrates and products in Oryza sativa: ATP + L-aspartate <=> ADP + 4-phospho-L-aspartate (first enzyme of aspartic acid metabolic pathway, leads to synthesis of lysine, threonine, methionine and isoleucine) [Lugli 2000]
Substrates and products in Oryza sativa: ATP + L-aspartate <=> ADP + 4-phospho-L-aspartate [Lugli 2000]
Metals and ions in Oryza sativa: Ca2+ (activity slightly increased) [Lugli 2000]; KCl up to 500 mM does not cause any change in activity [Lugli 2000]
Activators (+) in Oryza sativa: L-lysine [Lugli 2000]; L-methionine (simulates slight increases in activity) [Lugli 2000]; L-valine (simulates slight increases in activity) [Lugli 2000]
Inhibitors (-) in Oryza sativa: L-lysine [Lugli 2000]; S-adenosyl-L-methionine (inhibits the reaction by 12%) [Lugli 2000]
Source tissue in Oryza sativa: seed [Lugli 2000]
Purification in Oryza sativa: 2 isoenzymes partially purified [Lugli 2000]

Protein in Streptomyces murayamaensis: studied in [Tsujimoto 2016]
Natural substrates and products in Streptomyces murayamaensis: ATP + L-aspartate -> ADP + 4-phospho-L-aspartate [Tsujimoto 2016]
Metals and ions in Streptomyces murayamaensis: Mg2+ (10 mM used in assay conditions) [Tsujimoto 2016]
Inhibitors (-) in Streptomyces murayamaensis: the enzyme is insensitive to lysine, threonine, methionine, and isoleucine. Furthermore, the addition of lysine + threonine or lysine + threonine + methionine + isoleucine does not affect its activity. The enzyme is not inhibited by 4-hydroxy-3-nitrosobenzamide (0.1 mM), and 3-amino-4-hydroxybenzoic acid (1 mM) [Tsujimoto 2016]
KM in Streptomyces murayamaensis: 1.9 mM for L-aspartate (at pH 8.0 and 30°C) [Tsujimoto 2016]
kcat in Streptomyces murayamaensis: 17.4 s-1 for L-aspartate (at pH 8.0 and 30°C) [Tsujimoto 2016]
Function in Streptomyces murayamaensis: metabolism (the enzyme is involved in the biosynthesis of 4-hydroxy-3-nitrosobenzamide) [Tsujimoto 2016]
Subunits in Streptomyces murayamaensis: heterotetramer (2 * 44000 + 2 * 22000, SDS-PAGE) [Tsujimoto 2016]
Molecular weight in Streptomyces murayamaensis: 160000 Da (gel filtration) [Tsujimoto 2016]
Cloning in Streptomyces murayamaensis: expressed in Escherichia coli BL21-Codon Plus (DE3)-RIL and BL21 (DE3) cells as well as in Streptomyces lividans strain TK23 [Tsujimoto 2016]
Purification in Streptomyces murayamaensis: Ni-NTA column chromatography, and Superdex 200 gel filtration [Tsujimoto 2016]
Names used in Streptomyces murayamaensis: nspJ [Tsujimoto 2016]

Protein in Mycobacterium tuberculosis: studied in [Schuldt 2011]; ask (P9WPX3) [Yang 2011]
Inhibitors (-) in Mycobacterium tuberculosis: threonine [Schuldt 2011, Yang 2011]
Subunits in Mycobacterium tuberculosis: homodimer (MtbAKbeta, crystal structure) [Yang 2011]
Crystal structure in Mycobacterium tuberculosis: regulatory domain (AK-beta) in the presence of the potential feedback inhibitor threonine is crystallized to 1.6 A resolution. Crystal form belongs to space group P2-1-2-12-1, with unit-cell parameters a = 53.70, b = 63.43, c = 108.85 A and two molecules per asymmetric unit [Schuldt 2011]; crystal structure of the regulatory subunit of aspartate kinase from Mtb alone and in complex with threonine are determined at resolutions of 2.6 A and 2.0 A, respectively. MtbAKbeta is composed of two perpendicular non-equivalent ACT domains (aspartate kinase, chorismate mutase, and TyrA (prephenate dehydrogenase)) per monomer. Each ACT domain contains two alpha helices and four antiparallel beta strands [Yang 2011]
Cloning in Mycobacterium tuberculosis: expressed in Escherichia coli as a His-tagged fusion protein [Schuldt 2011, Yang 2011]
Purification in Mycobacterium tuberculosis: using Ni-NTA chromatography [Schuldt 2011, Yang 2011]
Names used in Mycobacterium tuberculosis: aspartokinase [Schuldt 2011]; aspartate kinase [Yang 2011]; MtbAKbeta [Yang 2011]

References:
[Kuramitsu 1971] Kuramitsu, H.K.; Yoshimura, S. Catalytic and regulatory properties of meso-diaminopimelate-sensitive aspartokinase from Bacillus stearothermophilus (1971), Arch. Biochem. Biophys., 147, 683-691.
[Dungan 1973] Dungan, S.M.; Datta, P. Concerted feedback inhibition. Purification and some properties of aspartokinase from Pseudomonas fluorescens (1973), J. Biol. Chem., 248, 8534-8540.
[Truffa-Bachi 1973] Truffa-Bachi, P. Microbial aspartokinases (1973), The Enzymes, 3rd Ed. (Boyer, P. D. , ed. ), 8, 509-553.
[Wong 1973a] Wong, K.F.; Dennis, D.T. Aspartokinase from wheat germ (1973), Plant Physiol., 51, 322-326.
[Shewry 1977] Shewry, P.R.; Miflin, B.J. Properties and regulation of aspartate kinase from barley seedlings (Hordeum vulgare L.) (1977), Plant Physiol., 59, 69-73.
[McCarron 1978] McCarron, R.M.; Chang, Y.F. Aspartokinase of Streptococcus mutans: purification, properties, and regulation (1978), J. Bacteriol., 134, 483-491.
[Kochhar 1986] Kochhar, S.; Kochhar, V.K.; Sane, P.V. Isolation, characterization and regulation of isoenzymes of aspartate kinase differentially sensitive to calmodulin from spinach leaves (1986), Biochim. Biophys. Acta, 880, 220-225.
[Relton 1988] Relton, J.M.; Bonner, P.L.R.; Wallsgrove, R.M.; Lea, P.J. Physical and kinetic properties of lysine-sensitive aspartate kinase purified from carrot cell suspension culture (1988), Biochim. Biophys. Acta, 953, 48-60.
[Kochhar 1998] Kochhar, S.; Kochhar, V.K.; Sane, P.V. Subunit structure of lysine sensitive aspartate kinase from spinach leaves (1998), Biochem. Mol. Biol. Int., 44, 795-806.
[Rao 1999] Rao, S.S.; Kochhar, S.; Kochhar, V.K. Analysis of photocontrol of aspartate kinase in barley (Hordeum vulgare L.) seedlings (1999), Biochem. Mol. Biol. Int., 47, 347-360.
[Lugli 2000] Lugli, J.; Gaziola, S.A.; Azevedo, R.A. Effects of calcium, S-adenosylmethionine, S-(2-aminoethyl)-L-cysteine, methionine, valine and salt concentration on rice aspartate kinase isoenzymes (2000), Plant Sci., 150, 51-58.
[Cahyanto 2006] Cahyanto, M.N.; Kawasaki, H.; Nagashio, M.; Fujiyama, K.; Seki, T. Regulation of aspartokinase, aspartate semialdehyde dehydrogenase, dihydrodipicolinate synthase and dihydrodipicolinate reductase in Lactobacillus plantarum (2006), Microbiology, 152, 105-112.
[Ferreira 2006] Ferreira, R.R.; Meinhardt, L.W.; Azevedo, R.A. Lysine and threonine biosynthesis in sorghum seeds: characterisation of aspartate kinase and homoserine dehydrogenase isoenzymes (2006), Ann. Appl. Biol., 149, 77-86.
[Schuldt 2011] Schuldt, L.; Suchowersky, R.; Veith, K.; Mueller-Dieckmann, J.; Weiss, M.S. Cloning, expression, purification, crystallization and preliminary X-ray diffraction analysis of the regulatory domain of aspartokinase (Rv3709c) from Mycobacterium tuberculosis (2011), Acta Crystallogr. Sect. F, 67, 380-385.
[Stoeveken 2011] Stoeveken, N.; Pittelkow, M.; Sinner, T.; Jensen, R.A.; Heider, J.; Bremer, E. A specialized aspartokinase enhances the biosynthesis of the osmoprotectants ectoine and hydroxyectoine in Pseudomonas stutzeri A1501 (2011), J. Bacteriol., 193, 4456-4468.
[Robin 2010] Robin, A.Y.; Cobessi, D.; Curien, G.; Robert-Genthon, M.; Ferrer, J.L.; Dumas, R. A new mode of dimerization of allosteric enzymes with ACT domains revealed by the crystal structure of the aspartate kinase from Cyanobacteria (2010), J. Mol. Biol., 399, 283-293.
[Yang 2011] Yang, Q.; Yu, K.; Yan, L.; Li, Y.; Chen, C.; Li, X. Structural view of the regulatory subunit of aspartate kinase from Mycobacterium tuberculosis (2011), Protein Cell, 2, 745-754.
[Manjasetty 2014] Manjasetty, B.A.; Chance, M.R.; Burley, S.K.; Panjikar, S.; Almo, S.C. Crystal structure of Clostridium acetobutylicum aspartate kinase (CaAK): an important allosteric enzyme for amino acids production (2014), Biotechnol. Rep., 3, 73-85.
[Li 2018] Li, C.C.; Yang, M.J.; Liu, L.; Li, T.; Peng, C.T.; He, L.H.; Song, Y.J.; Zhu, Y.B.; Shen, Y.L.; Yang, J.; Zhao, N.L.; Zhao, C.; Zhou, Q.X.; Li, H.; Kang, M.; Tong, A.P.; Tang, H.; Bao, R. Mechanistic insights into the allosteric regulation of Pseudomonas aeruginosa aspartate kinase (2018), Biochem. J., 475, 1107-1119 .
[Tsujimoto 2016] Tsujimoto, M.; Yoshida, A.; Shimizu, T.; Tomita, T.; Ohnishi, Y.; Kuzuyama, T.; Nishiyama, M. Aspartate kinase involved in 4-hydroxy-3-nitrosobenzamide biosynthesis in Streptomyces murayamaensis (2016), Biosci. Biotechnol. Biochem., 80, 2255-2263 .